EC 1.3.1.45: 2'-hydroxyisoflavone reductase

Reaction catalysed:
- (3R)-vestitone + NADP(+) = 2'-hydroxyformononetin + NADPH + 2 H(+)
Comments:
- In the reverse reaction, a 2'-hydroxyisoflavone is reduced to an isoflavanone; 2'-hydroxypseudobaptigenin also acts.
- Involved in the biosynthesis of the pterocarpin phytoalexins medicarpin and maackiain.
Class: Oxidoreductases (EC 1.-.-.-) > Acting on the CH-CH group of donors (EC 1.3.-.-) > With NAD(+) or NADP(+) as acceptor (EC 1.3.1.-)
Rhea reactions: (3R)-vestitone + NADP(+) = 2'-hydroxyformononetin + NADPH + 2 H(+) (RHEA:22560)
Pathways recorded on its proteins:
- Phytoalexin biosynthesis; pterocarpan phytoalexin biosynthesis (3)

Swiss-Prot proteins (4 in 4 organisms):
- Cicer arietinum (Chickpea) (Garbanzo): IFR (Q00016)
- Glycine max (Soybean) (Glycine hispida): IFR (I1LHU6)
- Medicago sativa (Alfalfa): IFR (P52575)
- Pisum sativum (Garden pea) (Lathyrus oleraceus): IFR (P52576)
